HASPIN (Homo sapiens): relations recorded in HumanCyc
The pairs below are inferred automatically from reactions and complexes. Any citations are for those, not for the pair itself.

HASPIN catalyses a step that follows the step catalysed by OGA [PMID 11788610].